(1R,4S)-Iso-dihydrocarvone (cpd08266) in ModelSEED biochemistry

formula C10H16O, charge 0, mass 152.0; SMILES C=C(C)[C@H]1CC[C@@H](C)C(=O)C1; InChIKey AZOCECCLWFDTAP-BDAKNGLRSA-N

Synonyms: (-)-isodihydrocarvone; (1R,4S)-isodihydrocarvone; (1R,4S)-menth-8-en-2-one; (1R,4S)-p-menth-8-en-2-one; (2R,5S)-2-methyl-5-(prop-1-en-2-yl)cyclohexanone; (2R,5S)-2-methyl-5-isopropenylcyclohexanone; (2R,5S)-5-isopropenyl-2-methylcyclohexanone

KEGG C11412; MetaCyc CPD-10042; ChEBI 155

Formed in:
- (1R,2R,4S)-Iso-dihydrocarveol => 2 H+ + (1R,4S)-Iso-dihydrocarvone (rxn04243, EC 1.1.1.296)
- (1R,2S,4S)- Neoiso-dihydrocarveol => 2 H+ + (1R,4S)-Iso-dihydrocarvone (rxn04245, EC 1.1.1.296)
- AH2 + (+)-(S)-Carvone <=> (1R,4S)-Iso-dihydrocarvone + A (rxn39692)
- NAD + (1R,2R,4S)-Iso-dihydrocarveol <=> NADH + H+ + (1R,4S)-Iso-dihydrocarvone (rxn39695)
- NAD + (1R,2S,4S)- Neoiso-dihydrocarveol <=> NADH + H+ + (1R,4S)-Iso-dihydrocarvone (rxn39697)
Consumed in:
- (1R,4S)-Iso-dihydrocarvone => 2 H+ + Carvol (rxn04239, EC 1.3.99.25)
- (1R,4S)-Iso-dihydrocarvone <=> (1S,4S)-Dihydrocarvone (rxn04247)
- (1R,4S)-Iso-dihydrocarvone => (4S,7R)-4-Isopropenyl-7-methyl-2-oxo-oxepanone (rxn04253, EC 1.14.13.105)
- (1R,4S)-Iso-dihydrocarvone + Acceptor <=> (+)-(S)-Carvone + Donor-H2 (rxn25559, EC 1.3.99.25)
- NADPH + O2 + H+ + (1R,4S)-Iso-dihydrocarvone => H2O + NADP + (4S,7R)-4-Isopropenyl-7-methyl-2-oxo-oxepanone (rxn39703)
- (1R,4S)-Iso-dihydrocarvone + Sulfur-Acceptors <=> 2 H+ + (+)-(S)-Carvone + Donor-H2 (rxn50072)